# Lc4 + H2O <=> Lacto-N-biose + Lactose
KEGG reaction R06116

Equation:
Lc4 + H2O <=> Lacto-N-biose + Lactose

Compounds:
  H2O (C00001, H2O)

Enzymes:
  lacto-N-biosidase (EC 3.2.1.140)

Comment:
  Same as: R05166
